Kinetic measurements of one enzymatic reaction
Thermus aquaticus: site-specific DNA-methyltransferase (adenine-specific) (EC 2.1.1.72), taqIM (P14385). Source: Functional roles of the conserved aromatic amino acid residues at position 108 (motif IV) and position 196 (motif VIII) in base flipping and catalysis by the N6-adenine DNA methyltransferase from Thermus aquaticus (PMID 9931007).
  - forward direction

Reaction: DNA adenine + DNA methyltransferase <-> Enzyme-DNA complex (SABIO-RK)